Type: synthetic organic

Targets:
1. M1 receptor [Chrm1] (agonist, partial agonist; pKi 6.0; rat; PMID 2537406)
2. M1 receptor [CHRM1] (agonist, partial agonist; pKi 5.5; human; PMID 7620715, 9224827)
3. M2 receptor [CHRM2] (agonist, full agonist; pKi 5.0-6.6; human; PMID 7620715, 9224827)
4. M2 receptor [Chrm2] (agonist, full agonist; pKi 6.5; rat; PMID 9454790)
5. M3 receptor [CHRM3] (agonist, full agonist; pKi 5.3; human; PMID 7620715, 9224827)
6. M4 receptor [CHRM4] (agonist, full agonist; pKi 5.2; human; PMID 7620715, 9224827)

Ligand: oxotremorine